Formyltetrahydrofolates
Homo sapiens, Comparative Toxicogenomics Database, MeSH D005575

Effects on cell and tissue processes:
- [Methotrexate results in decreased folic acid metabolic process] which results in decreased abundance of Formyltetrahydrofolates, in Endothelial Cells, Cell Line (PMID 19152916)
